Organism: Bacteroides thetaiotaomicron (strain ATCC 29148 / DSM 2079 / JCM 5827 / CCUG 10774 / NCTC 10582 / VPI-5482 / E50)

Member: Phosphatidylglycerol--prolipoprotein diacylglyceryl transferase, gene lgt (BT_3118), UniProt Q8A337, EC 2.5.1.145
  L-cysteinyl-[prolipoprotein] + a 1,2-diacyl-sn-glycero-3-phospho-(1'-sn-glycerol) = an S-1,2-diacyl-sn-glyceryl-L-cysteinyl-[prolipoprotein] + sn-glycerol 1-phosphate + H(+) [RHEA:56712]
  Location: Cell inner membrane; Multi-pass membrane protein
  Evidence for the pathway: by sequence model

Pathway: lipoprotein biosynthesis (diacylglyceryl transfer) (protein modification) in Bacteroides thetaiotaomicron (strain ATCC 29148 / DSM 2079 / JCM 5827 / CCUG 10774 / NCTC 10582 / VPI-5482 / E50).
